N-acetylneuraminate degradation in Arthrobacter sp. (strain FB24)

Class: Amino-sugar metabolism

Sub-pathway: D-fructose 6-phosphate from N-acetylneuraminate
Step 5 of 5: Glucosamine-6-phosphate deaminase, gene nagB (Arth_2590), UniProt A0JY49, EC 3.5.99.6
  alpha-D-glucosamine 6-phosphate + H2O = beta-D-fructose 6-phosphate + NH4(+) [RHEA:12172]
  Evidence for the pathway: by sequence model
